MNXR120651: reaction in the MetaNetX namespace

Reaction: 2-chloro-2-(2-chloro-4-methyl-5-oxofuran-2-yl)acetate = H(+) + chloride + 5-chloro-2-methyl-dienelactone
Mass and charge balanced.
Compounds:
- 2-chloro-2-(2-chloro-4-methyl-5-oxofuran-2-yl)acetate (MNXM164119; metacycM:CPD-18473), C7H5Cl2O4, charge -1, SMILES CC1=CC(Cl)(C(Cl)C(=O)[O-])OC1=O
- H(+) (MNXM1; mnx:PROTON), H, charge 1, SMILES [H+]
- chloride (MNXM735978; chebi:17996), Cl, charge -1, SMILES [Cl-]
- 5-chloro-2-methyl-dienelactone (MNXM8162; metacycM:CPD-10842), C7H4ClO4, charge -1, SMILES CC1=C/C(=C(/Cl)C(=O)[O-])OC1=O

The same reaction in each source database:
- MetaCyc RXN-17088: 2-chloro-2-(2-chloro-4-methyl-5-oxofuran-2-yl)acetate => 5-chloro-2-methyl-dienelactone + chloride + H+
- ModelSEED rxn44506: 2-chloro-2-(2-chloro-4-methyl-5-oxofuran-2-yl)acetate = H+ + Cl- + 5-chloro-2-methyl-dienelactone
